RPS4Y1: pathway-derived functional interactions
Reactome functional interaction network. Organism: Homo sapiens.

- RPS4Y1 acts on [catalysis, same complex, shared input] EEF1A1, EIF2S1, EIF2S2, EIF2S3.
- RPS4Y1 acts on and is acted on by [catalysis, same complex, shared input] FAU, RPL10, RPL10A, RPL11, RPL12, RPL13, RPL13A, RPL14, RPL15, RPL17, RPL18, RPL18A, RPL19, RPL21, RPL22, RPL23, RPL23A, RPL24, RPL26, RPL27, RPL27A, RPL28, RPL29, RPL3, RPL30, RPL31, RPL32, RPL34, RPL35, RPL35A, RPL36, RPL36A, RPL37, RPL37A, RPL38, RPL39, RPL4, RPL41, RPL5, RPL6, RPL7, RPL7A, RPL8, RPL9, RPLP0, RPLP1, RPLP2, RPS10, RPS11, RPS12, RPS13, RPS14, RPS15, RPS15A, RPS16, RPS17, RPS18, RPS19, RPS2, RPS20, RPS21, RPS23, RPS24, RPS25, RPS26, RPS27, RPS27A, RPS28, RPS29, RPS3, RPS3A, RPS5, RPS6, RPS7, RPS8, RPS9, RPSA, UBA52.
- RPS4Y1 acts on and is acted on by [catalysis, shared input] RPS4X.
- RPS4Y1 is acted on by [activation, same complex, shared input] CSNK1D, CSNK1E.
- RPS4Y1 is acted on by [activation, shared input] EIF5.
- RPS4Y1 is acted on by [activation] BUD23, DNAJC3, GRSF1.
- RPS4Y1 is acted on by [catalysis, same complex, shared input] NOB1, SECISBP2.
- RPS4Y1 is acted on by [catalysis] SEC11A, SEC11C, SPCS1, SPCS2, SPCS3.
- RPS4Y1 is functionally linked, without direction, to [same complex, shared input] CASC3, DDOST, EEFSEC, EIF1AX, EIF3A, EIF3B, EIF3C, EIF3D, EIF3E, EIF3F, EIF3G, EIF3H, EIF3I, EIF3J, EIF3K, EIF3L, EIF3M, EIF4A1, EIF4A2, EIF4A3, EIF4B, EIF4E, EIF4G1, EIF4H, EIF5B, ETF1, GSPT1, GSPT2, IMPACT, MAGOH, MAGOHB, NCBP1, NCBP2, PABPC1, PPP2CA, PPP2R1A, PPP2R2A, RBM8A, RNPS1, RPN1, RPN2, SEC61B, SEC61G, SMG1, SMG5, SMG6, SMG7, SMG8, SMG9, SRP14, SRP19, SRP54, SRP68, SRP72, SRP9, SRPRA, SRPRB, SSR1, SSR2, SSR3, SSR4, TRAM1, UPF1, UPF2, UPF3A, UPF3B.
- RPS4Y1 is functionally linked, without direction, to [same complex] BYSL, EIF2AK4, GCN1, LTV1, PNO1, RIOK1, RIOK2, RPP14, RPP21, RPP25, RPP30, RPP38, RPP40, TSR1.
- RPS4Y1 is functionally linked, without direction, to [shared input] DCP1A, EEF2, PNRC2, RIOK3.